Category: SKI2
Organism: Homo sapiens
Source: UniProt family, subfamily

Members (5):
- HELQ, HFM1, MTREX, SKIC2, SNRNP200